HLA-B: innate immunity interactions
Curated in InnateDB. Organism: Homo sapiens.

Complex of 3 interactors (physical interaction). fluorescence polarization spectroscopy, PMID 19858347